Petroleum
Rattus norvegicus, Comparative Toxicogenomics Database, MeSH D010578

Petroleum results in increased expression of protein:
- Casp3, Casp9, Clu, Fas, Faslg, Rela, Tnf (PMID 24106129)
- Fshb (PMID 25046308)

Petroleum results in decreased activity of protein:
- Cat (PMID 25046308)

Petroleum results in decreased expression of protein:
- Lhb (PMID 25046308)

Petroleum results in increased activity of protein:
- Xdh (PMID 25046308)

Interactions in context:
- [Petroleum results in increased abundance of Volatile Organic Compounds] which results in increased expression of CASP3 mRNA (PMID 38387710)
- Quercetin inhibits the reaction [[Petroleum results in increased abundance of Volatile Organic Compounds] which results in increased expression of CASP3 mRNA] (PMID 38387710)
- Quercetin inhibits the reaction [Petroleum results in decreased activity of CAT protein] (PMID 25046308)
- Vitamin E inhibits the reaction [Petroleum results in decreased activity of CAT protein] (PMID 25046308)
- Quercetin inhibits the reaction [Petroleum results in increased expression of FSHB protein] (PMID 25046308)
- Vitamin E inhibits the reaction [Petroleum results in increased expression of FSHB protein] (PMID 25046308)
- Quercetin inhibits the reaction [Petroleum results in decreased expression of LHB protein] (PMID 25046308)
- Vitamin E inhibits the reaction [Petroleum results in decreased expression of LHB protein] (PMID 25046308)
- [Petroleum results in increased abundance of Volatile Organic Compounds] which results in increased expression of TP53 protein (PMID 38387710)
- Quercetin inhibits the reaction [[Petroleum results in increased abundance of Volatile Organic Compounds] which results in increased expression of TP53 protein] (PMID 38387710)
- Quercetin inhibits the reaction [Petroleum results in increased activity of XDH protein] (PMID 25046308)
- Vitamin E inhibits the reaction [Petroleum results in increased activity of XDH protein] (PMID 25046308)

Effects on cell and tissue processes:
- Petroleum results in decreased glutathione biosynthetic process, in Testis (PMID 25046308)
- Petroleum results in decreased glutathione biosynthetic process, in Brain (PMID 25046308)
- Petroleum results in decreased glutathione biosynthetic process, in Spermatozoa (PMID 25046308)
- Quercetin inhibits the reaction [Petroleum results in decreased glutathione biosynthetic process], in Spermatozoa (PMID 25046308)
- Quercetin inhibits the reaction [Petroleum results in decreased glutathione biosynthetic process], in Testis (PMID 25046308)
- Quercetin inhibits the reaction [Petroleum results in decreased glutathione biosynthetic process], in Brain (PMID 25046308)
- Vitamin E inhibits the reaction [Petroleum results in decreased glutathione biosynthetic process], in Spermatozoa (PMID 25046308)
- Vitamin E inhibits the reaction [Petroleum results in decreased glutathione biosynthetic process], in Testis (PMID 25046308)
- Vitamin E inhibits the reaction [Petroleum results in decreased glutathione biosynthetic process], in Brain (PMID 25046308)
- [Petroleum results in increased abundance of Volatile Organic Compounds] which results in decreased glutathione peroxidase activity, in Placenta (PMID 38387710)
- Quercetin inhibits the reaction [[Petroleum results in increased abundance of Volatile Organic Compounds] which results in decreased glutathione peroxidase activity], in Placenta (PMID 38387710)
- Petroleum results in decreased glutathione transferase activity, in Testis (PMID 25046308)
- Petroleum results in decreased glutathione transferase activity, in Brain (PMID 25046308)
- Petroleum results in decreased glutathione transferase activity, in Spermatozoa (PMID 25046308)
- Quercetin inhibits the reaction [Petroleum results in decreased glutathione transferase activity], in Spermatozoa (PMID 25046308)
- Quercetin inhibits the reaction [Petroleum results in decreased glutathione transferase activity], in Testis (PMID 25046308)
- Quercetin inhibits the reaction [Petroleum results in decreased glutathione transferase activity], in Brain (PMID 25046308)
- Vitamin E inhibits the reaction [Petroleum results in decreased glutathione transferase activity], in Spermatozoa (PMID 25046308)
- Vitamin E inhibits the reaction [Petroleum results in decreased glutathione transferase activity], in Testis (PMID 25046308)
- Vitamin E inhibits the reaction [Petroleum results in decreased glutathione transferase activity], in Brain (PMID 25046308)
- Petroleum results in increased lipid catabolic process, in Testis (PMID 25046308)
- Petroleum results in increased lipid catabolic process, in Brain (PMID 25046308)
- Petroleum results in increased lipid catabolic process, in Spermatozoa (PMID 25046308)
- Quercetin inhibits the reaction [Petroleum results in increased lipid catabolic process], in Spermatozoa (PMID 25046308)
- Quercetin inhibits the reaction [Petroleum results in increased lipid catabolic process], in Testis (PMID 25046308)
- Quercetin inhibits the reaction [Petroleum results in increased lipid catabolic process], in Brain (PMID 25046308)
- Vitamin E inhibits the reaction [Petroleum results in increased lipid catabolic process], in Spermatozoa (PMID 25046308)
- Vitamin E inhibits the reaction [Petroleum results in increased lipid catabolic process], in Testis (PMID 25046308)
- Vitamin E inhibits the reaction [Petroleum results in increased lipid catabolic process], in Brain (PMID 25046308)
- [Petroleum results in increased abundance of Volatile Organic Compounds] which results in increased lipid oxidation, in Placenta (PMID 38387710)
- [[Petroleum results in increased abundance of Volatile Organic Compounds] which results in increased lipid oxidation] which results in increased abundance of Malondialdehyde, in Placenta (PMID 38387710)
- Quercetin inhibits the reaction [[[Petroleum results in increased abundance of Volatile Organic Compounds] which results in increased lipid oxidation] which results in increased abundance of Malondialdehyde], in Placenta (PMID 38387710)
- [Petroleum results in increased abundance of Volatile Organic Compounds] which affects placenta development, in Placenta (PMID 38387710)
- [[Petroleum results in increased abundance of Volatile Organic Compounds] which affects placenta development] which affects trophoblast giant cell differentiation, in Placenta, Trophoblasts, Giant Cells (PMID 38387710)
- Quercetin inhibits the reaction [[Petroleum results in increased abundance of Volatile Organic Compounds] which affects placenta development], in Placenta (PMID 38387710)
- Petroleum results in increased positive regulation of apoptotic process, in Testis (PMID 24106129)
- Petroleum results in decreased superoxide dismutase activity, in Testis (PMID 25046308)
- Petroleum results in decreased superoxide dismutase activity, in Brain (PMID 25046308)
- Petroleum results in decreased superoxide dismutase activity, in Spermatozoa (PMID 25046308)
- [Petroleum results in increased abundance of Volatile Organic Compounds] which results in decreased superoxide dismutase activity, in Placenta (PMID 38387710)
- Quercetin inhibits the reaction [Petroleum results in decreased superoxide dismutase activity], in Testis (PMID 25046308)
- Quercetin inhibits the reaction [Petroleum results in decreased superoxide dismutase activity], in Spermatozoa (PMID 25046308)
- Quercetin inhibits the reaction [Petroleum results in decreased superoxide dismutase activity], in Brain (PMID 25046308)
- Quercetin inhibits the reaction [[Petroleum results in increased abundance of Volatile Organic Compounds] which results in decreased superoxide dismutase activity], in Placenta (PMID 38387710)
- Vitamin E inhibits the reaction [Petroleum results in decreased superoxide dismutase activity], in Brain (PMID 25046308)
- Vitamin E inhibits the reaction [Petroleum results in decreased superoxide dismutase activity], in Testis (PMID 25046308)
- Vitamin E inhibits the reaction [Petroleum results in decreased superoxide dismutase activity], in Spermatozoa (PMID 25046308)
- Petroleum results in decreased testosterone biosynthetic process, in Testis (PMID 25046308)
- Petroleum results in decreased testosterone biosynthetic process, in Plasma (PMID 25046308)
- Quercetin inhibits the reaction [Petroleum results in decreased testosterone biosynthetic process], in Plasma (PMID 25046308)
- Vitamin E inhibits the reaction [Petroleum results in decreased testosterone biosynthetic process], in Plasma (PMID 25046308)
- Quercetin inhibits the reaction [[Petroleum results in increased abundance of Volatile Organic Compounds] which affects trophoblast giant cell differentiation], in Placenta, Trophoblasts, Giant Cells (PMID 38387710)
